A biochemical reaction

Equation
Cyclooctat-9-en-7-ol + Reduced acceptor + Oxygen <=> Cyclooctat-9-ene-5,7-diol + Acceptor + H2O

Compounds
H2O (C00001, H2O)
Oxygen (C00007, O2)
Acceptor (C00028)
Reduced acceptor (C00030)
Cyclooctat-9-en-7-ol (C20834, C20H34O)
Cyclooctat-9-ene-5,7-diol (C21978, C20H34O2)

Substrate-product pairs
Cyclooctat-9-en-7-ol / Cyclooctat-9-ene-5,7-diol (RC00661)

Pathways
Biosynthesis of various other secondary metabolites (map00997)
Metabolic pathways (map01100)
Biosynthesis of secondary metabolites (map01110)

Modules
Cyclooctatin biosynthesis, dimethylallyl-PP + isopentenyl-PP => cyclooctatin (M00921)

This reaction is cyclooctat-9-en-7-ol,hydrogen-donor:oxygen oxidoreductase (5-hydroxylating).
KEGG reaction R12177

Enzymes
cyclooctat-9-en-7-ol 5-monooxygenase (EC 1.14.99.61)

Orthologs
cyclooctat-9-en-7-ol 5-monooxygenase (cotB3, K22997)

Cross-references
RHEA: 56823
